A KEGG ortholog group

## Pathways
- Chemokine signaling pathway (map04062)
- T cell receptor signaling pathway (map04660)
- Leukocyte transendothelial migration (map04670)

## Diseases
- Other well-defined immunodeficiency syndromes (H00107)
- Lymphoproliferative syndrome (H01970)

## Functional classification
- KEGG Orthology (KO) > Brite Hierarchies > Protein families: metabolism > Protein kinases
- Enzymes > 2. Transferases > 2.7  Transferring phosphorus-containing groups > 2.7.10  Protein-tyrosine kinases > 2.7.10.2  non-specific protein-tyrosine kinase
- Protein kinases > Non-receptor tyrosine kinases > TEC family

The ortholog described above: IL2-inducible T-cell kinase
KEGG ortholog K07363
Symbol: ITK
EC: 2.7.10.2

## Genes in model organisms
- Homo sapiens (human): ITK
- Mus musculus (house mouse): Itk
- Rattus norvegicus (rat): Itk
- Danio rerio (zebrafish): itk

## Cross-references
- GO: 0004715

## References
- Bradshaw JM. The Src, Syk, and Tec family kinases: distinct types of molecular switches. Cell Signal 22:1175-84 (2010) doi:10.1016/j.cellsig.2010.03.001
- Tanaka N et al. A novel human tyrosine kinase gene inducible in T cells by interleukin 2. FEBS Lett 324:1-5 (1993) PMID:8504851
